MNXR169140: type III protein arginine methyltransferase

Reaction: L-arginyl-[protein] (MNXM1090164) + S-adenosyl-L-methionine (MNXM1363767) = N(omega)-methyl-L-arginyl-[protein] (MNXM1090407) + S-adenosyl-L-homocysteine (MNXM1102167)
Not balanced or not checked.
Compounds:
- L-arginyl-[protein] (MNXM1090164; rheaG:10532)
- S-adenosyl-L-methionine (MNXM1363767; chebi:59789), C15H23N6O5S, charge 1, SMILES C[S+](CC[C@H]([NH3+])C(=O)[O-])C[C@H]1O[C@@H](N2C=NC3=C2N=CN=C3N)[C@H](O)[C@@H]1O
- N(omega)-methyl-L-arginyl-[protein] (MNXM1090407; rheaG:11990)
- S-adenosyl-L-homocysteine (MNXM1102167; chebi:57856), C14H20N6O5S, charge 0, SMILES NC1=NC=NC2=C1N=CN2[C@@H]1O[C@H](CSCC[C@H]([NH3+])C(=O)[O-])[C@@H](O)[C@H]1O
EC numbers: 2.1.1.321 (type III protein arginine methyltransferase)

The same reaction in each source database:
- Rhea 48100: L-arginyl-[protein] + S-adenosyl-L-methionine = N(omega)-methyl-L-arginyl-[protein] + S-adenosyl-L-homocysteine + H(+)
